Enzyme: protein N-terminal methyltransferase
EC 2.1.1.244
Class: Transferases > Transferring one-carbon groups > Methyltransferases
Systematic name: S-adenosyl-L-methionine:N-terminal-(A,P,S)PK-[protein] methyltransferase
Also called: NMT1 (gene name); METTL11A (gene name)

Reaction:
  (1) 3 S-adenosyl-L-methionine + N-terminal-(A,S)PK-[protein] = 3 S-adenosyl-L-homocysteine + N-terminal-N,N,N-trimethyl-N-(A,S)PK-[protein] (overall reaction)
  (1a) S-adenosyl-L-methionine + N-terminal-(A,S)PK-[protein] = S-adenosyl-L-homocysteine + N-terminal-N-methyl-N-(A,S)PK-[protein]
  (1b) S-adenosyl-L-methionine + N-terminal-N-methyl-N-(A,S)PK-[protein] = S-adenosyl-L-homocysteine + N-terminal-N,N-dimethyl-N-(A,S)PK-[protein]
  (1c) S-adenosyl-L-methionine + N-terminal-N,N-dimethyl-N-(A,S)PK-serine-[protein] = S-adenosyl-L-homocysteine + N-terminal-N,N,N-trimethyl-N-(A,S)PK-[protein]
  (2) 2 S-adenosyl-L-methionine + N-terminal-PPK-[protein] = 2 S-adenosyl-L-homocysteine + N-terminal-N,N-dimethyl-N-PPK-[protein] (overall reaction)
  (2a) S-adenosyl-L-methionine + N-terminal-PPK-[protein] = S-adenosyl-L-homocysteine + N-terminal-N-methyl-N-PPK-[protein]
  (2b) S-adenosyl-L-methionine + N-terminal-N-methyl-N-PPK-[protein] = S-adenosyl-L-homocysteine + N-terminal-N,N-dimethyl-N-PPK-[protein]

Substrates:
  S-adenosyl-L-methionine; N-terminal-(A,S)PK-[protein]; N-terminal-N-methyl-N-(A,S)PK-[protein]; N-terminal-N,N-dimethyl-N-(A,S)PK-serine-[protein]; N-terminal-PPK-[protein]; N-terminal-N-methyl-N-PPK-[protein]

Products:
  S-adenosyl-L-homocysteine; N-terminal-N,N,N-trimethyl-N-(A,S)PK-[protein]; N-terminal-N-methyl-N-(A,S)PK-[protein]; N-terminal-N,N-dimethyl-N-(A,S)PK-[protein]; N-terminal-N,N-dimethyl-N-PPK-[protein]; N-terminal-N-methyl-N-PPK-[protein]

Comment:
  This enzyme methylates the N-terminus of target proteins containing the N-terminal motif [Ala/Pro/Ser]-Pro-Lys after the initiator L-methionine is cleaved. When the terminal amino acid is L-proline, the enzyme catalyses two successive methylations of its alpha-amino group. When the first amino acid is either L-alanine or L-serine, the enzyme catalyses three successive methylations. The Pro-Lys in positions 2-3 cannot be exchanged for other amino acids [1,2].

Orthologs:
  protein N-terminal methyltransferase (NTMT1, METTL11A, K16219): human NTMT1; budding yeast TAE1; Arabidopsis AT5G44450

History:
  EC 2.1.1.244 created 2012

References:
  Webb KJ et al. Identification of protein N-terminal methyltransferases in yeast and humans. Biochemistry 49:5225-35 (2010) PMID:20481588
  Tooley CE et al. NRMT is an alpha-N-methyltransferase that methylates RCC1 and retinoblastoma protein. Nature 466:1125-8 (2010) PMID:20668449
